Cytomegalovirus envelope glycoprotein O
KEGG ortholog K25798
Symbol: gO, UL74

Functional classification:
  KEGG Orthology (KO) > Brite Hierarchies > Viral protein families > Viral proteins
  Viral proteins > dsDNA viruses > Human cytomegalovirus (Human herpesvirus 5)
  Virus entry [br03220.html] > Viral entry protein - human receptor protein interactions

References:
  Rasmussen L et al. The genes encoding the gCIII complex of human cytomegalovirus exist in highly diverse combinations in clinical isolates. J Virol 76:10841-8 (2002) doi:10.1128/jvi.76.21.10841-10848.2002
